FBXL4: pathway-derived functional interactions
Reactome functional interaction network. Organism: Homo sapiens.

- FBXL4 acts on [catalysis, same complex, shared input] UBE2A.
- FBXL4 acts on and is acted on by [catalysis, same complex, shared input] CCDC22, COMMD1, CUL1, DCUN1D3, RBX1, RPS27A, SKP1, UBA52, UBB, UBC.
- FBXL4 acts on and is acted on by [catalysis, shared input] BTRC, CCNF, DTX3L, FBXL12, FBXL13, FBXL14, FBXL15, FBXL16, FBXL18, FBXL19, FBXL20, FBXL21P, FBXL22, FBXL3, FBXL5, FBXL7, FBXL8, FBXO10, FBXO11, FBXO15, FBXO17, FBXO2, FBXO21, FBXO22, FBXO27, FBXO30, FBXO31, FBXO32, FBXO4, FBXO40, FBXO41, FBXO44, FBXO6, FBXO7, FBXO9, FBXW10, FBXW11, FBXW12, FBXW2, FBXW4, FBXW5, FBXW7, FBXW8, FBXW9, HECTD2, HERC5, HERC6, HUWE1, LMO7, LONRF1, MIB2, MYLIP, NEDD4L, RBBP6, RBCK1, RLIM, RNF114, RNF115, RNF144B, RNF19A, RNF19B, RNF213, RNF217, SIAH1, SIAH2, SKP2, SMURF2, SPSB1, TRIM21, TRIM36, TRIM69, TRIP12, UBR2, UNKL, WSB1, ZNRF1, ZNRF2.
- FBXL4 is acted on by [catalysis, inhibition, same complex, shared input] DCUN1D1, NEDD8, UBE2M.
- FBXL4 is acted on by [catalysis] COPS2, COPS3, COPS4, COPS5, COPS6, COPS7A, COPS7B, COPS8, GPS1.
- FBXL4 is functionally linked, without direction, to [same complex, shared input] CAND1.